pseudoephedrine dehydrogenase
Rhea reaction RHEA:64060

Enzyme classification: EC 1.1.1.422, pseudoephedrine dehydrogenase
Equation: (S)-phenylacetylcarbinol + NAD(+) = 1-phenyl-1,2-propanedione + NADH + H(+)
Participants:
- (S)-phenylacetylcarbinol: CHEBI:149670; formula C9H10O2, charge 0; SMILES CC(=O)[C@@H](O)c1ccccc1
- NAD(+) [NAD(1−)]: CHEBI:57540; formula C21H26N7O14P2, charge -1; SMILES NC(=O)c1ccc[n+]([C@@H]2O[C@H](COP(=O)([O-])OP(=O)([O-])OC[C@H]3O[C@@H](n4cnc5c(N)ncnc54)[C@H](O)[C@@H]3O)[C@@H](O)[C@H]2O)c1
- 1-phenyl-1,2-propanedione: CHEBI:63552; formula C9H8O2, charge 0; SMILES CC(=O)C(=O)c1ccccc1
- NADH [NADH(2−)]: CHEBI:57945; formula C21H27N7O14P2, charge -2; SMILES NC(=O)C1=CN([C@@H]2O[C@H](COP(=O)([O-])OP(=O)([O-])OC[C@H]3O[C@@H](n4cnc5c(N)ncnc54)[C@H](O)[C@@H]3O)[C@@H](O)[C@H]2O)C=CC1
- H(+) [hydron]: CHEBI:15378; formula H, charge 1; SMILES [H+]
Reaction SMILES (left to right): CC(=O)[C@@H](O)C1=CC=CC=C1.NC(=O)C1=CC=C[N+]([C@@H]2O[C@H](COP(=O)([O-])OP(=O)([O-])OC[C@H]3O[C@@H](N4C=NC5=C4N=CN=C5N)[C@H](O)[C@@H]3O)[C@@H](O)[C@H]2O)=C1>>CC(=O)C(=O)C1=CC=CC=C1.NC(=O)C1=CN([C@@H]2O[C@H](COP(=O)([O-])OP(=O)([O-])OC[C@H]3O[C@@H](N4C=NC5=C4N=CN=C5N)[C@H](O)[C@@H]3O)[C@@H](O)[C@H]2O)C=CC1.[H+]
Status: approved, chemically balanced.
Gene Ontology function: GO:0004022 alcohol dehydrogenase (NAD+) activity
Cross-references: MetaCyc RXN-21132
Comment: Published in: Shanati, T., Lockie, C., Beloti, L., Grogan, G. and Ansorge-Schumacher, M.B. Two enantiocomplementary ephedrine dehydrogenases from Arthrobacter sp. TS-15 with broad substrate specificity. ACS Catal. 9 (2019) 6202–6211. DOI:10.1021/acscatal.9b00621
Specific form of: a secondary alcohol + NAD(+) = a ketone + NADH + H(+) (RHEA:10740)

Enzymes curated in Swiss-Prot (1 proteins, 1 organisms):
- Arthrobacter sp. (strain TS-15): EU811_20440, Pseudoephedrine dehydrogenase (P0DY79; experimental)

Literature: PMID:31900306
